# Cinnamaldehyde Drug Metabolism Action Pathway (SMP0145112, PW146780)

Organism: Homo sapiens
Category: Metabolite Pathway / Drug Action

## Compounds and other labels in the diagram
Cinnamaldehyde